RNF222 (Homo sapiens): relations recorded in Comparative Toxicogenomics Database

RNF222 is affected by Lactic Acid [PMID 30851411]; Resveratrol [PMID 23557933]; aflatoxin B1 [PMID 27153756]; benzo[a]pyrene [PMID 27901495].